GMP(in) + NAD(+)(out) = GMP(out) + NAD(+)(in)
Rhea reaction RHEA:65420

Left side:
- GMP [guanosine 5'-monophosphate(2−)] (inside): CHEBI:58115; formula C10H12N5O8P, charge -2; SMILES Nc1nc2c(ncn2[C@@H]2O[C@H](COP(=O)([O-])[O-])[C@@H](O)[C@H]2O)c(=O)[nH]1
- NAD(+) [NAD(1−)] (outside): CHEBI:57540; formula C21H26N7O14P2, charge -1; SMILES NC(=O)c1ccc[n+]([C@@H]2O[C@H](COP(=O)([O-])OP(=O)([O-])OC[C@H]3O[C@@H](n4cnc5c(N)ncnc54)[C@H](O)[C@@H]3O)[C@@H](O)[C@H]2O)c1
Right side:
- GMP [guanosine 5'-monophosphate(2−)] (outside): CHEBI:58115; formula C10H12N5O8P, charge -2; SMILES Nc1nc2c(ncn2[C@@H]2O[C@H](COP(=O)([O-])[O-])[C@@H](O)[C@H]2O)c(=O)[nH]1
- NAD(+) [NAD(1−)] (inside): CHEBI:57540; formula C21H26N7O14P2, charge -1; SMILES NC(=O)c1ccc[n+]([C@@H]2O[C@H](COP(=O)([O-])OP(=O)([O-])OC[C@H]3O[C@@H](n4cnc5c(N)ncnc54)[C@H](O)[C@@H]3O)[C@@H](O)[C@H]2O)c1
Reaction SMILES (left to right): NC1=NC2=C(N=CN2[C@@H]2O[C@H](COP(=O)([O-])[O-])[C@@H](O)[C@H]2O)C(=O)N1.NC(=O)C1=CC=C[N+]([C@@H]2O[C@H](COP(=O)([O-])OP(=O)([O-])OC[C@H]3O[C@@H](N4C=NC5=C4N=CN=C5N)[C@H](O)[C@@H]3O)[C@@H](O)[C@H]2O)=C1>>NC1=NC2=C(N=CN2[C@@H]2O[C@H](COP(=O)([O-])[O-])[C@@H](O)[C@H]2O)C(=O)N1.NC(=O)C1=CC=C[N+]([C@@H]2O[C@H](COP(=O)([O-])OP(=O)([O-])OC[C@H]3O[C@@H](N4C=NC5=C4N=CN=C5N)[C@H](O)[C@@H]3O)[C@@H](O)[C@H]2O)=C1
Status: approved, transport across a membrane, chemically balanced.

Enzymes curated in Swiss-Prot (2 proteins, 1 organisms):
- Saccharomyces cerevisiae (strain ATCC 204508 / S288c) (Baker's yeast): YEA6, Mitochondrial nicotinamide adenine dinucleotide transporter 2 (P39953; physiological direction left-to-right; experimental; PMID:16291748); YIA6, Mitochondrial nicotinamide adenine dinucleotide transporter 1 (P40556; physiological direction left-to-right; experimental; PMID:16291748)

Literature: PMID:16291748
